aromatic biogenic amine degradation (bacteria)

Organisms with evidence: Escherichia coli W, Homo sapiens
Source: MetaCyc
The source copy stores no step order; order and directions below are inferred from shared metabolites.

Reactions in order:
1. tyramine + oxygen + H2O => (4-hydroxyphenyl)acetaldehyde + ammonium + hydrogen peroxide (EC 1.4.3.4; RXN-5821)
   enzyme: tyramine oxidase, encoded by tynB (D7F5L7) + tynA (D7F5L6)
2. octopamine => (4-hydroxyphenyl)acetaldehyde + ammonium (EC 4.2.1.87; OCTOPAMINE-DEHYDRATASE-RXN)
   enzyme: octopamine dehydratase, gene not recorded
3. tyramine + an oxidized unknown electron carrier + H2O => (4-hydroxyphenyl)acetaldehyde + a reduced unknown electron carrier + ammonium (EC 1.4.99.-; RXN-15198)
   enzyme: tyramine dehydrogenase, gene not recorded; inhibited by phenazine methosulfate
4. (R)-synephrine => (4-hydroxyphenyl)acetaldehyde + methylamine (EC 4.2.1.88; SYNEPHRINE-DEHYDRATASE-RXN)
   enzyme: synephrine dehydratase, gene not recorded (protein synephrine dehydratase subunit); activated by Mg2+, Ca2+, Fe2+, Mn2+; inhibited by 2,2'-dipyridyl, 8-hydroxyquinoline, L-cysteine, p-chloromercuribenzoate, o-phenanthroline, Cu2+, iodoacetate, Hg2+, Zn2+, Ag+, Co2+, EDTA
5. (4-hydroxyphenyl)acetaldehyde + NAD+ + H2O => 2 H+ + NADH + (4-hydroxyphenyl)acetate (EC 1.2.1.53; 1.2.1.53-RXN)
   enzyme: 4-hydroxyphenylacetaldehyde dehydrogenase, encoded by tynC (D7F5M0)
   follows step 1, 2, 3
6. (4-hydroxyphenyl)acetate + oxygen + FADH2 => H+ + (3,4-dihydroxyphenyl)acetate + H2O + FAD (EC 1.14.14.9; RXN-8505)
   enzyme: 4-hydroxyphenylacetate 3-monooxygenase [Escherichia coli], encoded by hpaB (Q57160)
7. dopamine + H2O + oxygen => 3,4-dihydroxyphenylacetaldehyde + ammonium + hydrogen peroxide (EC 1.4.3.4; RXN6666-4)
   enzyme: dopamine oxidase, encoded by tynB (D7F5L7) + tynA (D7F5L6)
   enzyme: dopamine oxidase [Homo sapiens], encoded by MAOA (P21397); cofactors: FAD; inhibited by phentermine (competitive), (S)-amphetamine, (R)-amphetamine, clorgyline, octyl β-D-glucopyranoside
8. 3,4-dihydroxyphenylacetaldehyde + NAD+ + H2O => 2 H+ + (3,4-dihydroxyphenyl)acetate + NADH (EC 1.2.1.3; RXN6666-5)
   enzyme: 3,4-dihydroxyphenylacetaldehyde dehydrogenase [Homo sapiens], encoded by ALDH3A2 (P51648); located in peroxisomal membrane, endoplasmic reticulum

Genes (6): tynB, tynA, tynC, hpaB, MAOA, ALDH3A2

Identifier: PWY-7431
Pathway class: Amide, Amidine, Amine, and Polyamine Degradation
Expected taxonomic range: Bacteria
